A compound

## Properties
- Formula: C6H10O6
- Exact mass: 178.0477
- Mol weight: 178.14

## Reactions
- this compound + 2 Ferricytochrome c <=> Ascorbate + 2 Ferrocytochrome c + 2 H+ (R00640, EC 1.3.2.3)
- this compound + Oxygen <=> Ascorbate + Hydrogen peroxide (R00643, EC 1.3.3.12)
- this compound + Acceptor <=> D-Galacturonolactone + Reduced acceptor (R03257)
- L-Galactose + NAD+ <=> this compound + NADH + H+ (R07675, EC 1.1.1.122, 1.1.1.316)
- this compound + H2O <=> L-Galactonate (R07680, EC 3.1.1.-)
- this compound + 4 Ferricytochrome c <=> Dehydroascorbate + 4 Ferrocytochrome c + 4 H+ (R12144, EC 1.3.2.3)

## Pathways
- Ascorbate and aldarate metabolism (map00053)
- Metabolic pathways (map01100)
- Biosynthesis of secondary metabolites (map01110)
- Biosynthesis of cofactors (map01240)

## Modules
- Ascorbate biosynthesis, plants, fructose-6P => ascorbate (M00114)

Name of this compound: L-Galactono-1,4-lactone
KEGG compound C01115

## Cross-references
- CAS: 1668-08-2
- PubChem: 4347
- ChEBI: 17464
- KNApSAcK: C00007388
- PDB-CCD: X8X[PDBj]
- 3DMET: B04770
- NIKKAJI: J630.331E
